Text mining of the figure suggests these Homo sapiens genes: ANGPT1, ANGPT2, ANGPT4, AREG, BDNF, CSF1, EFNA1, EFNA2, EFNA3, EFNA4, EFNA5, EGF, EREG, FGF1, FGF10, FGF16, FGF17, FGF18, FGF19, FGF2, FGF20, FGF21, FGF22, FGF23, FGF3, FGF4, FGF5, FGF6, FGF7, FGF8, FGF9, FLT3LG, HGF, IGF1, IGF2, INS, KITLG, NGF, NTF3, NTF4, PDGFA, PDGFB, PDGFC, PDGFD, PGF, TGFA, VEGFA, VEGFB, VEGFC, VEGFD, PIK3R1, PIK3R2, ARHGEF7, CBFA2T2, PPP1R13B, PPP1R12C, PIK3CA, PTEN, PDK1, PDPK1, AKT1, AKT2, AKT3, MAPKAP1, MTOR, RICTOR, MLST8, SLC12A3, TSC1, TESC, TSC2, RPTOR, RPS6KB1, RPS6KB2, ANXA6, UBASH3B, EIF4EBP1

Caption: Schematic diagram of the PI3K/Akt/mTOR signaling pathway by Figdraw
Paper: In Silico Discovery of a Novel Natural Product Targeting PI3Kα for the Treatment of Head and Neck Squamous Cell Carcinoma. Wenqing Jia, et al. Int J Mol Sci. 2025 Apr;26(8). PMC12027195, F1
Pathway figure: In Silico Discovery of a Novel Natural Product Targeting PI3KA for the Treatment of Head and Neck Squamous Cell Carcinoma
